Egtazic Acid
Sus scrofa, Comparative Toxicogenomics Database, MeSH D004533

Effects on cell and tissue processes:
- cupric chloride inhibits the reaction [[Guanosine Triphosphate co-treated with Egtazic Acid] results in increased microtubule polymerization], in Brain, Microtubules (PMID 24853401)
- [Guanosine Triphosphate co-treated with Egtazic Acid] results in increased microtubule polymerization, in Brain, Microtubules (PMID 24853401)
- Paclitaxel inhibits the reaction [cupric chloride inhibits the reaction [[Guanosine Triphosphate co-treated with Egtazic Acid] results in increased microtubule polymerization]], in Brain, Microtubules (PMID 24853401)
